mRNA Splicing

Organism: Homo sapiens
Source: Reactome R-HSA-72172; GO: RNA splicing (GO:0008380)

Parent pathway: Processing of Capped Intron-Containing Pre-mRNA
Sub-pathways:
- U12 Dependent Splicing
- pre-mRNA splicing

The process in which excision of introns from the primary transcript of messenger RNA (mRNA) is followed by ligation of the two exon termini exposed by removal of each intron, is called mRNA splicing. Most of the mRNA is spliced by the major pathway, involving the U1, U2, U4, U5 and U6 snRNPs. A minor fraction, about 1 %, of the mRNAs are spliced via the U12 dependent pathway.
PMID: 12226669

Genes (sub-pathways included) (220): ACIN1, ALYREF, AQR, BCAS2, BUD13, BUD31, C9orf78, CACTIN, CASC3, CCAR1, CCDC12, CDC40, CDC5L, CHERP, CRNKL1, CTNNBL1, CWC15, CWC22, CWC25, CWC27, CWF19L2, DDX23, DDX39B, DDX41, DDX42, DDX46, DDX5, DHX15, DHX16, DHX35, DHX38, DHX8, DHX9, DNAJC8, EFTUD2, EIF4A3, FAM32A, FAM50A, FUS, GCFC2, GPATCH1, GPKOW, GTF2F1, GTF2F2, HNRNPA1, HNRNPA2B1, HNRNPA3, HNRNPC, HNRNPD, HNRNPF, HNRNPH1, HNRNPH2, HNRNPK, HNRNPL, HNRNPM, HNRNPR, HNRNPU, HSPA8, HTATSF1, IK, ISY1, LENG1, LSM2, LSM3, LSM4, LSM5, LSM6, LSM7, LSM8, LUC7L3, MAGOH, MAGOHB, MFAP1, MTREX, NCBP1, NCBP2, NKAP, NSRP1, PCBP1, PCBP2, PDCD7, PHF5A, PLRG1, PNN, POLR2A, POLR2B, POLR2C, POLR2D, POLR2E, POLR2F, POLR2G, POLR2H, POLR2I, POLR2J, POLR2K, POLR2L, PPIE, PPIG, PPIH, PPIL1, PPIL2, PPIL3, PPIL4, PPP1R8, PPWD1, PQBP1, PRCC, PRKRIP1, PRP4K, PRPF18, PRPF19, PRPF3, PRPF31, PRPF38A, PRPF4, PRPF40A, PRPF6, PRPF8, PTBP1, PUF60, RBM10, RBM17, RBM22, RBM25, RBM39, RBM42, RBM5, RBM7, RBM8A, RBMX, RBMX2, RNF113A, RNPC3, RNPS1, RNU11, RNU12, RNU4ATAC, SAP18, SART1, SDE2, SF1, SF3A1, SF3A2, SF3A3, SF3B1, SF3B2, SF3B3, SF3B4, SF3B5, SF3B6, SLU7, SMNDC1, SMU1, SNIP1, SNRNP200, SNRNP25, SNRNP27, SNRNP35, SNRNP40, SNRNP48, SNRNP70, SNRPA, SNRPA1, SNRPB, SNRPB2, SNRPC, SNRPD1, SNRPD2, SNRPD3, SNRPE, SNRPF, SNRPG, SNRPN, SNU13, SNW1, SRRM1, SRRM2, SRRT, SRSF1, SRSF10, SRSF11, SRSF12, SRSF2, SRSF3, SRSF4, SRSF5, SRSF6, SRSF7, SRSF8, SRSF9, STEEP1, SUGP1, SYF2, TCERG1, TFIP11, TRA2B, TXNL4A, U2AF1, U2AF1L4, U2AF2, U2SURP, UBL5, UPF3B, USP39, V00590, WBP11, WBP4, WDR70, X04293, X59360, X59361, X59362, XAB2, YBX1, YJU2, ZCRB1, ZMAT2, ZMAT5, ZNF830, ZRSR2